MNXR185666: reaction in the MetaNetX namespace

Reaction: (4Z,7Z,10Z,13Z,16Z,19Z)-docosahexaenoyl-CoA + 2 FERRICYTOCHROME-B5 + 2 H2O = (7Z,10Z,13Z,16Z,19Z)-docosapentaenoyl-CoA + 2 FERROCYTOCHROME-B5 + O2
Not balanced or not checked.
Compounds:
- (4Z,7Z,10Z,13Z,16Z,19Z)-docosahexaenoyl-CoA (MNXM1104405; chebi:74298), C43H62N7O17P3S, charge -4, SMILES CC/C=C\C/C=C\C/C=C\C/C=C\C/C=C\C/C=C\CCC(=O)SCCNC(=O)CCNC(=O)[C@H](O)C(C)(C)COP(=O)([O-])OP(=O)([O-])OC[C@H]1O[C@@H](N2C=NC3=C2N=CN=C3N)[C@H](O)[C@@H]1OP(=O)([O-])[O-]
- FERRICYTOCHROME-B5 (MNXM726595; seedM:cpd27029), C34H30FeN4O4*, charge -1, SMILES [*][Fe-]123N4C5=CC6=C(C=C)C(C)=C(C=C7C(C)=C(CCC(=O)[O-])C(=[N+]71)[CH+]C1=C(CCC(=O)[O-])C(C)=C(C=C4C(C=C)=C5C)N12)N63
- H2O (WATER; mnx:WATER), H2O, charge 0, SMILES [H]O[H]
- (7Z,10Z,13Z,16Z,19Z)-docosapentaenoyl-CoA (MNXM1104511; chebi:73870), C43H64N7O17P3S, charge -4, SMILES CC/C=C\C/C=C\C/C=C\C/C=C\C/C=C\CCCCCC(=O)SCCNC(=O)CCNC(=O)[C@H](O)C(C)(C)COP(=O)([O-])OP(=O)([O-])OC[C@H]1O[C@@H](N2C=NC3=C2N=CN=C3N)[C@H](O)[C@@H]1OP(=O)([O-])[O-]
- FERROCYTOCHROME-B5 (MNXM726613; seedM:cpd27031), C34H30FeN4O4*, charge -2, SMILES [*][Fe-2]123N4C5=CC6=C(C=C)C(C)=C(C=C7C(C)=C(CCC(=O)[O-])C(=[N+]71)[CH+]C1=C(CCC(=O)[O-])C(C)=C(C=C4C(C=C)=C5C)N12)N63
- O2 (MNXM735438; chebi:15379), O2, charge 0, SMILES O=O

The same reaction in each source database:
- ModelSEED rxn44333: O2 + 2 H+ + (7Z,10Z,13Z,16Z,19Z)-Docosapentaenoyl-CoA + 2 FERROCYTOCHROME-B5 = 2 H2O + (4Z,7Z,10Z,13Z,16Z,19Z)-Docosahexaenoyl-CoA + 2 FERRICYTOCHROME-B5
